Enzyme: ketotetrose-phosphate aldolase
EC 4.1.2.2
Class: Lyases > Carbon-carbon lyases > Aldehyde-lyases
Systematic name: erythrulose-1-phosphate formaldehyde-lyase (glycerone-phosphate-forming)
Also called: phosphoketotetrose aldolase; erythrulose-1-phosphate synthetase; erythrose-1-phosphate synthase; erythrulose-1-phosphate formaldehyde-lyase

Reaction
* erythrulose 1-phosphate = glycerone phosphate + formaldehyde

Reactions in KEGG
* Erythrulose 1-phosphate <=> Glycerone phosphate + Formaldehyde (R01014)

Substrates
* erythrulose 1-phosphate

Products
* glycerone phosphate; formaldehyde

History
* EC 4.1.2.2 created 1961

References
* CHARALAMPOUS FC and MUELLER GC. Synthesis of erythrulose phosphate by a soluble enzyme from rat liver. J Biol Chem 201:161-73 (1953) PMID:13044785
